VPS26C
Organism: Homo sapiens
Identifier: O14972
Protein name: Vacuolar protein sorting-associated protein 26C

Regulation collected from pathway and interaction resources:
1. Binding partners, no direction known: VPS35L [HINT, IntAct; PMID 33961781, 35914814, 37172566, 38062209]

Intercellular roles and location: intracellular